Relations of Homo sapiens ZGRF1 in Comparative Toxicogenomics Database, through Pathway Commons
Pathway Commons computed the links between genes from records about chemicals. Many just mean that two genes share a chemical or a treatment in the cited papers.

ZGRF1 has its expression controlled by NOG [PMID 27188386].
ZGRF1 is affected by Resveratrol [PMID 23557933]; aflatoxin B1 [PMID 30157460]; aflatoxin M1 [PMID 30928695]; all-trans-retinoic acid [PMID 33167477]; aristolochic acid A [PMID 33212167]; benzo[a]pyrene [PMID 27901495, 32234424]; bisphenol A [PMID 25181051, 29275510, 32156529]; butanal [PMID 26079696]; caffeine [PMID 35688186]; calcitriol [PMID 21592394]; crocidolite asbestos [PMID 29523930]; dorsomorphin [PMID 27188386]; doxorubicin [PMID 29803840]; ethyl methanesulfonate [PMID 23649840]; lead(0) [PMID 28903495]; maleic acid [PMID 28392987]; methyl methanesulfonate [PMID 23649840]; paracetamol [PMID 22230336, 33387578]; perfluorohexanesulfonic acid [PMID 25812627]; perfluorononanoic acid [PMID 25812627]; perfluorooctane-1-sulfonic acid [PMID 25812627]; perfluorooctanoic acid [PMID 25812627, 36326898]; phenylmercury acetate [PMID 26272509, 27188386]; propanal [PMID 26079696]; sunitinib [PMID 31533062].
ZGRF1 is affected by testosterone [PMID 21592394]; valproic acid [PMID 23179753, 27188386, 28001369].